Decrease Left Ventricular function
Key event 2215, AOP-Wiki

Level of organisation: Organ
Upstream events: Increase, Cardiac remodelling; Decrease, Cardiac contractility

Part of:
- Mitochondrial complexes inhibition leading to left ventricular function decrease via increased myocardial oxidative stress (AOP 479, as adverse outcome)
- Mitochondrial complexes inhibition leading to heart failure via decreased ATP production (AOP 480, as adverse outcome)